Bone metastatisation process
Switching Homes: How Cancer Moves to Bone. Marco Ponzetti, et al. Int J Mol Sci. 2020 Jun;21(11):4124. PMC7313057, F1

Overview of the bone metastatisation process. The primary tumour gets access to the circulation, also thanks to the activation of the HIF pathway, which activates a pro-metastatic program in a subset of cancer cells. Before metastases take place, a number of premetastatic factors, including extracellular vesicles, lysyl oxidase (LOX), heparanase, parathyroid hormone-related peptide (PTHrP), and osteopontin (OPN) educate the bone microenvironment making it suitable for metastatic engraftment. Circulating tumour cells (CTCs) can then extravasate and engraft in the bone thanks to homing factors such as very late antigen (VLA)-4 and αvβ3 integrins, C-X-C chemokine receptor type (CXCR)-4 and CD44. Once in the bone microenvironment, most cells entertain a cross-communication with bone cells, changing the physiologic “virtuous cycle” between osteoblasts and osteoclasts into a “vicious cycle” that favours tumour growth. Two types of vicious cycles are known. The osteosclerotic vicious cycle, normally established by prostate cancer cells, exploits osteoblasts (OBS)-stimulating factors (including extracellular vesicles) to increase OBS production of growth factors, as well as receptor activator of nuclear factor kappa B ligand (RANKL) and macrophage-colony-stimulating factor (M-CSF), that, in turn, stimulate osteoclast differentiation, further allowing the release of growth factors from the bone matrix. The growth factors produced by OBS and released by OCS then signal back to cancer cells, increasing their growth, thus closing the vicious cycle. The osteolytic vicious cycle is established by many types of tumours, including breast cancer. In this cycle, tumour cells use osteoclast-stimulating factors (including extracellular vesicles) and osteoclast differentiation-stimulating factors (including extracellular vesicles) to increase bone resorption, leading to the release of growth factors from the bone matrix, thus furthering tumour growth and restarting the vicious cycle. PTHrP is also exploited by breast cancer cells to induce osteoclastogenesis indirectly, through osteoblastic RANKL and M-CSF. Osteocytes may also take a part in the osteolytic vicious cycle, by suppressing OBS activity through secretion of sclerostin (SOST). A crucial factor in the vicious cycle is HIF, that is activated partially thanks to the low pO2 of the bone marrow microenvironment, and causing increased angiogenesis, OBS stimulation and OCS stimulation. A very small contingent of cells may undertake an alternative path and progress through cellular dormancy. This process requires the stimulation of many membrane and soluble factors, such as bone morphogenic protein (BMP)-7, that induces prostate cancer dormancy, or Jagged-1 which proposedly promotes dormancy through Notch-2 in breast cancer cells. Mesenchymal stromal cells (MSCs), endothelial cells and spindle-shaped N-cadherin-positive osteoblasts (SNOs) seem to be crucial in this process, but also other cell types may be taking part in this process too.

Possible Homo sapiens genes, matched automatically to the figure's text: LOX, BMP7, CDH2, SOST
Possible Mus musculus genes, matched automatically to the figure's text: Lox, Bmp7, Cdh2, Sost
